RHEA:54992: 8-demethyl-8-aminoriboflavin-5'-phosphate synthase

Enzyme classification: EC 2.6.1.114, 8-demethyl-8-aminoriboflavin-5'-phosphate synthase
Equation: FMN + L-glutamate + 3 A + O2 + H2O = 8-amino-8-demethylriboflavin 5'-phosphate + 2-oxoglutarate + 3 AH2 + CO2 + H(+)
Left side:
- FMN [FMN(3−)]: CHEBI:58210; formula C17H18N4O9P, charge -3; SMILES Cc1cc2nc3c(=O)[n-]c(=O)nc-3n(C[C@H](O)[C@H](O)[C@H](O)COP(=O)([O-])[O-])c2cc1C
- L-glutamate [L-glutamate(1−)]: CHEBI:29985; formula C5H8NO4, charge -1; SMILES [NH3+][C@@H](CCC(=O)[O-])C(=O)[O-]
- O2 [dioxygen]: CHEBI:15379; formula O2, charge 0; SMILES O=O
- H2O [water]: CHEBI:15377; formula H2O, charge 0; SMILES O
- 3 x A [hydrogen acceptor]: CHEBI:13193; formula R, charge 0; SMILES *
Right side:
- 8-amino-8-demethylriboflavin 5'-phosphate [8-amino-8-demethylriboflavin 5'-phosphate(3−)]: CHEBI:139569; formula C16H17N5O9P, charge -3; SMILES Cc1cc2nc3c(=O)[n-]c(=O)nc-3n(C[C@H](O)[C@H](O)[C@H](O)COP(=O)([O-])[O-])c2cc1N
- 2-oxoglutarate [2-oxoglutarate(2−)]: CHEBI:16810; formula C5H4O5, charge -2; SMILES O=C([O-])CCC(=O)C(=O)[O-]
- CO2 [carbon dioxide]: CHEBI:16526; formula CO2, charge 0; SMILES O=C=O
- H(+) [hydron]: CHEBI:15378; formula H, charge 1; SMILES [H+]
- 3 x AH2 [hydrogen donor]: CHEBI:17499; formula H2R, charge 0; SMILES [H]*[H]
Reaction SMILES (left to right): CC1=C(C)C=C2C(=C1)/N=C1/C(=O)[N-]C(=O)N=C1N2C[C@H](O)[C@H](O)[C@H](O)COP(=O)([O-])[O-].[NH3+][C@@H](CCC(=O)[O-])C(=O)[O-].*.*.*.O=O.[H]O[H]>>CC1=CC2=C(C=C1N)N(C[C@H](O)[C@H](O)[C@H](O)COP(=O)([O-])[O-])C1=NC(=O)[N-]C(=O)C1=N2.O=C([O-])CCC(=O)C(=O)[O-].[H]*[H].[H]*[H].[H]*[H].O=C=O.[H+]
Status: approved, chemically balanced.
Cross-references: MetaCyc RXN-18512; KEGG R11960
Comment: Multi-step reaction: RHEA:56172 + RHEA:56176 + RHEA:56180

Enzymes curated in Swiss-Prot (1 proteins, 1 organisms):
- Streptomyces davaonensis (strain DSM 101723 / JCM 4913 / KCC S-0913 / 768): rosB, 8-demethyl-8-aminoriboflavin-5'-phosphate synthase (K4REZ6; experimental; PMID:27062037, PMID:27981706, PMID:27331868)

Literature: PMID:27331868, PMID:27981706, PMID:27062037
